Candidate Homo sapiens genes, from OCR of the figure and alias matching: DECR1, ACOX1, WDTC1, ATP8A2, SOD2

Caption: The plant mitochondrial electron transport chain. NADH oxidation by complex I is coupled to proton transport from the matrix to IMS, while NAD(P)H oxidation by a series of alternate dehydrogenases is not coupled to proton transport. Similarly, electron flow from ubiquinol to complex IV (reducing O2 to H2O) is coupled to proton transport (at two sites) while electron flow from ubiquinol to AOX (also reducing O2 to H2O) is not coupled to proton transport. Proton transport generates a proton motive force that is subsequently dissipated by ATP synthase (complex V) to produce ATP. Plants can therefore modulate their ATP yield depending on the components of the ETC being used for NAD(P)H oxidation and O2 reduction. When the ability of an ETC component to transport electrons is reduced and/or membrane potential is high, electron transport can slow, leading to an over-reduction of the ETC. Under these conditions, single electron leak to O2 or nitrite increases, producing O2− and NO, respectively. In plants, the specific sites and mechanisms of O2− and NO generation are not yet well understood. See text for further details. I, II, III, IV, V: complexes I to V, IMS, inner membrane space; IMM, inner mitochondrial membrane; MnSOD, manganese superoxide dismutase; NDin, internal-oriented alternate NAD(P)H dehydrogenases; NDex, external-oriented alternate NAD(P)H dehydrogenases; Q, ubiquinone pool.
Paper: Alternative Oxidase: A Mitochondrial Respiratory Pathway to Maintain Metabolic and Signaling Homeostasis during Abiotic and Biotic Stress in Plants. Greg C. Vanlerberghe. Int J Mol Sci. 2013 Apr;14(4):6805-6847. PMC3645666, F1
Pathway figure: The plant mitochondrial electron transport chain
